RHEA:56368: 4-hydroxybenzoate brominase (decarboxylating)

Enzyme classification: EC 1.14.19.55, 4-hydroxybenzoate brominase (decarboxylating)
Equation: 3,4-dihydroxybenzoate + 2 bromide + 2 NADPH + 2 O2 + 5 H(+) = 3,5-dibromobenzene-1,2-diol + CO2 + 2 NADP(+) + 4 H2O
Participants:
- 3,4-dihydroxybenzoate: CHEBI:36241; formula C7H5O4, charge -1; SMILES O=C([O-])c1ccc(O)c(O)c1
- 2 x bromide: CHEBI:15858; formula Br, charge -1; SMILES [Br-]
- 2 x NADPH [NADPH(4−)]: CHEBI:57783; formula C21H26N7O17P3, charge -4; SMILES NC(=O)C1=CN([C@@H]2O[C@H](COP(=O)([O-])OP(=O)([O-])OC[C@H]3O[C@@H](n4cnc5c(N)ncnc54)[C@H](OP(=O)([O-])[O-])[C@@H]3O)[C@@H](O)[C@H]2O)C=CC1
- 2 x O2 [dioxygen]: CHEBI:15379; formula O2, charge 0; SMILES O=O
- 5 x H(+) [hydron]: CHEBI:15378; formula H, charge 1; SMILES [H+]
- 3,5-dibromobenzene-1,2-diol [3,5-dibromocatechol]: CHEBI:140214; formula C6H4Br2O2, charge 0; SMILES Oc1cc(Br)cc(Br)c1O
- CO2 [carbon dioxide]: CHEBI:16526; formula CO2, charge 0; SMILES O=C=O
- 2 x NADP(+) [NADP(3−)]: CHEBI:58349; formula C21H25N7O17P3, charge -3; SMILES NC(=O)c1ccc[n+]([C@@H]2O[C@H](COP(=O)([O-])OP(=O)([O-])OC[C@H]3O[C@@H](n4cnc5c(N)ncnc54)[C@H](OP(=O)([O-])[O-])[C@@H]3O)[C@@H](O)[C@H]2O)c1
- 4 x H2O [water]: CHEBI:15377; formula H2O, charge 0; SMILES O
Reaction SMILES (left to right): O=C([O-])C1=CC(O)=C(O)C=C1.[Br-].[Br-].NC(=O)C1=CN([C@@H]2O[C@H](COP(=O)([O-])OP(=O)([O-])OC[C@H]3O[C@@H](N4C=NC5=C4N=CN=C5N)[C@H](OP(=O)([O-])[O-])[C@@H]3O)[C@@H](O)[C@H]2O)C=CC1.NC(=O)C1=CN([C@@H]2O[C@H](COP(=O)([O-])OP(=O)([O-])OC[C@H]3O[C@@H](N4C=NC5=C4N=CN=C5N)[C@H](OP(=O)([O-])[O-])[C@@H]3O)[C@@H](O)[C@H]2O)C=CC1.O=O.O=O.[H+].[H+].[H+].[H+].[H+]>>OC1=CC(Br)=CC(Br)=C1O.O=C=O.NC(=O)C1=CC=C[N+]([C@@H]2O[C@H](COP(=O)([O-])OP(=O)([O-])OC[C@H]3O[C@@H](N4C=NC5=C4N=CN=C5N)[C@H](OP(=O)([O-])[O-])[C@@H]3O)[C@@H](O)[C@H]2O)=C1.NC(=O)C1=CC=C[N+]([C@@H]2O[C@H](COP(=O)([O-])OP(=O)([O-])OC[C@H]3O[C@@H](N4C=NC5=C4N=CN=C5N)[C@H](OP(=O)([O-])[O-])[C@@H]3O)[C@@H](O)[C@H]2O)=C1.[H]O[H].[H]O[H].[H]O[H].[H]O[H]
Status: approved, chemically balanced.
Cross-references: MetaCyc RXN-19114; KEGG R12018
Comment: Multi-step reaction: RHEA:56372 and RHEA:56376

Enzymes curated in Swiss-Prot (2 proteins, 2 organisms):
- Marinomonas mediterranea (strain ATCC 700492 / JCM 21426 / NBRC 103028 / MMB-1): bmp5, 4-hydroxybenzoate brominase (decarboxylating) (F2K079; physiological direction left-to-right; experimental; PMID:25061970)
- Pseudoalteromonas luteoviolacea (strain 2ta16): bmp5, 4-hydroxybenzoate brominase (decarboxylating) (V4HM83; physiological direction left-to-right; by similarity)

Literature: PMID:24974229, PMID:25061970
